L-kynurenine degradation in Koribacter versatilis (strain Ellin345)

Class: Amino-acid degradation

Sub-pathway: L-alanine and anthranilate from L-kynurenine
Step 1 of 1: Kynureninase, gene kynU (Acid345_0680), UniProt Q1ITW5, EC 3.7.1.3
  L-kynurenine + H2O = anthranilate + L-alanine + H(+) [RHEA:16813]
  3-hydroxy-L-kynurenine + H2O = 3-hydroxyanthranilate + L-alanine + H(+) [RHEA:25143]
  Cofactors: pyridoxal 5'-phosphate
  Function: Catalyzes the cleavage of L-kynurenine (L-Kyn) and L-3-hydroxykynurenine (L-3OHKyn) into anthranilic acid (AA) and 3-hydroxyanthranilic acid (3-OHAA), respectively.
  Evidence for the pathway: by sequence model
